Candidate Homo sapiens genes, from OCR of the figure and alias matching: IMPACT, FCRL2, FCRL3, FCRL5, CD81, CD19, PTPN6, LYN, VAV1, HCLS1, SH3BP2, RAC1, CD79B, CD79A, FYN, CBL, SYK, GAB2, BLK, CRKL, LCK, SOS1, GRB2, PDPK1, PTPN18, HRAS, PIK3R1, TEC, SHC1, GAB1, BLNK, LAT2, BRAF, CRK, DAPP1, VAV2, BTK, PLCG1, NCK1, RASGRP3, IKBKB, PIP5K1C, PIP5K1A, PIK3CG, IKBKG, RAPGEF1, PLCG2, NFKBIA, CARD11, NFKB1, AKT1, FOXO1, CHUK, GSK3A, GSK3B, CALM1, E2F3, PPP3CC, ETS1, PIP5K1B, RELA, REL, PPP3CA, PPP3CB, ILF2, RAC2, ELK1, NFATC2, RAF1, MYC, CDC42, CREB1, BCL6, IRF4, MEF2C, RPS6KA1, MAX, MEF2D, MAPK8, JUN, ATF2, PRKCD, CD22, INPP5D

Caption: Regulation of BCR Signaling Pathway with FCRL genes. The network depicts differential regulation of BCR signaling pathway with FCRL genes. Small circular nodes indicate joint/synergistic regulation of downstream genes (‘and’ rules) whereas multiple incoming edges to a rectangular node indicate that anyone of the upstream nodes can regulate downstream nodes (‘or’ rule). Colors of the rectangles ranging from white to red indicate low to high impact score. Widths of the rectangles’ outlines and their color ranging from blue to green indicate fold difference (mRNAs) between protein-boosted and MVA-boosted participants at peak. Blue represents higher expression after MVA boost and green represent higher expression in protein boost. Impact scores have been divided by the largest impact score in the pathway.
Paper: Impact of vaccine type on HIV-1 vaccine elicited antibody durability and B cell gene signature. Rohith Palli, et al. Sci Rep. 2020;10:13031. PMC7398916, F5
Pathway figure: BCR Signaling Pathway with FCRL genes
